Organism: Stutzerimonas stutzeri (strain A1501) (Pseudomonas stutzeri)

Sub-pathway: CO(2) and NH(3) from urea (urease route)
Step 1 of 1: Urease subunit gamma, gene ureA (PST_3727), UniProt A4VQU9, EC 3.5.1.5
  urea + 2 H2O + H(+) = hydrogencarbonate + 2 NH4(+) [RHEA:20557]
  Location: Cytoplasm
  Evidence for the pathway: by sequence model
Step 1 of 1: Urease subunit beta, gene ureB (PST_3728), UniProt A4VQV0, EC 3.5.1.5
  urea + 2 H2O + H(+) = hydrogencarbonate + 2 NH4(+) [RHEA:20557]
  Location: Cytoplasm
  Evidence for the pathway: by sequence model

Pathway: urea degradation (nitrogen metabolism) in Stutzerimonas stutzeri (strain A1501) (Pseudomonas stutzeri).
